Regulation of cerebellar neuron development enabled by polr3b Drer
Organism: Danio rerio
Type: Gene Ontology causal activity model
Gene products: polr3b

Activities:
1. activity of polr3b [mutant phenotype: PMID 36650939]
   is causally upstream of or within regulation of cerebellar neuron development [mutant phenotype: PMID 36650939]